EC 5.4.1.1: lysolecithin acylmutase

Other names: lysolecithin migratase
Class: Isomerases (EC 5.-.-.-) > Intramolecular transferases (EC 5.4.-.-) > Transferring acyl groups (EC 5.4.1.-)
Reaction catalysed:
- a 1-acyl-sn-glycero-3-phosphocholine = a 2-acyl-sn-glycero-3-phosphocholine
Rhea reactions: a 1-acyl-sn-glycero-3-phosphocholine = a 2-acyl-sn-glycero-3-phosphocholine (RHEA:24356)
